One subsystem of Published model iRS1563, a genome-scale metabolic model of Zea mays: 1 reaction and 2 genes.
The model file names no subsystems; reactions are grouped by the subsystem or pathway that their identifiers have in BiGG, VMH, KEGG or MetaCyc, so a group may be only a fragment of its pathway.

reaction | equation | compartment | EC | gene rule | PMID
D-glucose-6-phosphate:NADP+ 1-oxidoreductase | NADPH + H+ + D-Glucono-1,5-lactone 6-phosphate → NADP+ + D-Glucose 6-phosphate | cytoplasm | - | LOC100280178 [GRMZM2G134251] or LOC103630365 [GRMZM2G121514] | -

Genes: LOC100280178, LOC103630365

Subsystem: pentose phosphate pathway (oxidative branch) I